MNXR168351: reaction in the MetaNetX namespace

Reaction: 1-O-methyl-(8R)-hydroperoxy-(5Z,9E,11Z,14Z)-eicosatrienoate (MNXM150119) = 1-O-methyl-(5Z,8Z,11Z,14Z)-eicosatetraenoate (MNXM728176) + O2 (MNXM735438)
Mass and charge balanced.
Compounds:
- 1-O-methyl-(8R)-hydroperoxy-(5Z,9E,11Z,14Z)-eicosatrienoate (MNXM150119; chebi:78180), C21H34O4, charge 0, SMILES CCCCC/C=C\C/C=C\C=C\[C@@H](C/C=C\CCCC(=O)OC)OO
- 1-O-methyl-(5Z,8Z,11Z,14Z)-eicosatetraenoate (MNXM728176; chebi:78033), C21H34O2, charge 0, SMILES CCCCC/C=C\C/C=C\C/C=C\C/C=C\CCCC(=O)OC
- O2 (MNXM735438; chebi:15379), O2, charge 0, SMILES O=O

The same reaction in each source database:
- Rhea 43480: 1-O-methyl-(5Z,8Z,11Z,14Z)-eicosatetraenoate + O2 = 1-O-methyl-8-hydroperoxy-(5Z,9E,11Z,14Z)-eicosatetraenoate
- Rhea 61868: 1-O-methyl-(5Z,8Z,11Z,14Z)-eicosatetraenoate + O2 = 1-O-methyl-(8R)-hydroperoxy-(5Z,9E,11Z,14Z)-eicosatrienoate
